EC 2.3.1.72: indoleacetylglucose-inositol O-acyltransferase (BRENDA)
Reaction: 1-O-(indol-3-yl)acetyl-beta-D-glucose + myo-inositol = D-glucose + O-(indol-3-yl)acetyl-myo-inositol
Class: Transferases > Acyltransferases > Transferring groups other than aminoacyl groups
Synonyms: 1-O-(indole-3-acetyl)-beta-D-glucose:myo-inositol indoleacetyl transferase, IA-myo-inositol synthase, IAA-myo-inositol synthase, Ialnos synthase, indoleacetic acid-inositol synthase, indoleacetyltransferase, indoleacetylglucose-myo-inositol
MetaCyc pathways: indole-3-acetate inactivation IX

Protein:
- Zea mays [Michalczuk 1982, Michalczuk 1980, Kowalczyk 2003]
- sweet corn, var. Seneca Horizon; Zea mays [Kesy 1990]
- B9EZV5; Oryza sativa Japonica Group [Ciarkowska 2018]

Natural substrates and products:
- 1-O-(indol-3-yl)acetyl-beta-D-glucose + myo-inositol -> D-glucose + O-(indol-3-yl)acetyl-myo-inositol; Oryza sativa Japonica Group [Ciarkowska 2018]
- indole-3-acetyl-beta-1-D-glucoside + myo-inositol -> D-glucose + indole-3-acetyl-myo-inositol; Zea mays [Kowalczyk 2003]
- indole-3-acetyl-beta-1-D-glucoside + myo-inositol -> D-glucose + indole-3-acetyl-myo-inositol (involved in biosynthesis of indole-3-acetyl-beta-1,4-glucan); Zea mays [Kesy 1990]

Substrates and products:
- indole-3-acetyl-beta-1-D-glucoside + myo-inositol -> D-glucose + indole-3-acetyl-myo-inositol (i.e. 1-O-indol-3-yl-acetyl-beta-D-glucose, high specificity); Zea mays [Michalczuk 1982, Michalczuk 1980]
- indole-3-acetyl-beta-1-D-glucoside + myo-inositol -> D-glucose + indole-3-acetyl-myo-inositol (myo-inositol-D-galactopyranose, cyclohexanol, mannitol, glycerol); Zea mays [Kesy 1990]
- indole-3-acetyl-beta-1-D-glucoside + myo-inositol -> D-glucose + indole-3-acetyl-myo-inositol (no substrates are naphthalene 1-acetylglucose, glycerol, propan-2-ol, aspartic acid, galactosyl-myo-inositol, arabinosyl-myo-inositol); Zea mays [Michalczuk 1982]
- indole-3-acetyl-beta-1-D-glucoside + myo-inositol -> D-glucose + indole-3-acetyl-myo-inositol (scyllo-inositol or myo-inosose-2 can replace myo-inositol); Zea mays [Kesy 1990]

Inhibitors (-):
- 2-mercaptoethanol (74% inhibition at 5 mM); Zea mays [Kesy 1990]
- Dithionite (inhibition at 40 mM); Zea mays [Kesy 1990]
- dithiothreitol (98% inhibition at 5 mM); Zea mays [Kesy 1990]
- phenylmethylsulfonyl fluoride; Oryza sativa Japonica Group [Ciarkowska 2018]

IC50:
- 2.2 mM for phenylmethylsulfonyl fluoride (recombinant enzyme from Escherichia coli, in the presence of 4.4 mM myo-inositol, at pH 7.4 and 30°C); Oryza sativa Japonica Group [Ciarkowska 2018]
- 2.5 mM for phenylmethylsulfonyl fluoride (recombinant enzyme from Saccharomyces cerevisiae, in the presence of 4.4 mM myo-inositol, at pH 7.4 and 30°C); Oryza sativa Japonica Group [Ciarkowska 2018]
- 3.7 mM for phenylmethylsulfonyl fluoride (native enzyme, in the presence of 4.4 mM myo-inositol, at pH 7.4 and 30°C); Oryza sativa Japonica Group [Ciarkowska 2018]
- 4 mM for phenylmethylsulfonyl fluoride (recombinant enzyme from Escherichia coli, in the presence of 8.1 mM myo-inositol, at pH 7.4 and 30°C); Oryza sativa Japonica Group [Ciarkowska 2018]
- 4 mM for phenylmethylsulfonyl fluoride (recombinant enzyme from Saccharomyces cerevisiae, in the presence of 8.1 mM myo-inositol, at pH 7.4 and 30°C); Oryza sativa Japonica Group [Ciarkowska 2018]
- 6.7 mM for phenylmethylsulfonyl fluoride (native enzyme, in the presence of 8.1 mM myo-inositol, at pH 7.4 and 30°C); Oryza sativa Japonica Group [Ciarkowska 2018]

KM:
- 0.03 mM for 1-O-indol-3-yl-acetyl-beta-D-glucose; Zea mays [Kesy 1990]
- 0.83 mM for myo-inositol (recombinant enzyme from Saccharomyces cerevisiae, at pH 7.4 and 30°C); Oryza sativa Japonica Group [Ciarkowska 2018]
- 1 mM for myo-inositol (recombinant enzyme from Escherichia coli, at pH 7.4 and 30°C); Oryza sativa Japonica Group [Ciarkowska 2018]
- 1.38 mM for myo-inositol (native enzyme, at pH 7.4 and 30°C); Oryza sativa Japonica Group [Ciarkowska 2018]
- 4.1 mM for myo-inositol; Zea mays [Kesy 1990]

Specific activity:
- 0.00501 µmol/min/mg (native enzyme, at pH 7.4 and 30°C); Oryza sativa Japonica Group [Ciarkowska 2018]
- 0.01809 µmol/min/mg (recombinant enzyme from Escherichia coli, at pH 7.4 and 30°C); Oryza sativa Japonica Group [Ciarkowska 2018]
- 0.01875 µmol/min/mg (recombinant enzyme from Saccharomyces cerevisiae, at pH 7.4 and 30°C); Oryza sativa Japonica Group [Ciarkowska 2018]
- 13.3 µmol/min/mg; Zea mays [Kesy 1990]

Source tissue:
- endosperm (immature); Zea mays [Kowalczyk 2003]
- kernel; Zea mays [Michalczuk 1982, Michalczuk 1980]
- kernel (endosperm); Zea mays [Kesy 1990]
- seedling; Oryza sativa Japonica Group [Ciarkowska 2018]

Post-translational modification:
- glycoprotein (glycosylation is not necessary for enzyme activity); Oryza sativa Japonica Group [Ciarkowska 2018]
- glycoprotein (polypeptides of 56400 Da and 53500 Da have the same primary structure and the 3000 Da difference in molecular mass is probably caused by different glycosylation levels); Zea mays [Kowalczyk 2003]

Subunits:
- x * 54300, native enzyme, calculated from amino acid sequence; Oryza sativa Japonica Group [Ciarkowska 2018]
- x * 54500, recombinant enzyme from Saccharomyces cerevisiae, calculated from amino acid sequence; Oryza sativa Japonica Group [Ciarkowska 2018]
- x * 58000, recombinant enzyme from Escherichia coli, SDS-PAGE; Oryza sativa Japonica Group [Ciarkowska 2018]
- x * 58000, recombinant enzyme from Escherichia coli, calculated from amino acid sequence; Oryza sativa Japonica Group [Ciarkowska 2018]
- x * 71000, native enzyme or recombinant enzyme from Saccharomyces cerevisiae, SDS-PAGE; Oryza sativa Japonica Group [Ciarkowska 2018]
- dimer (enzyme exists as both a monomeric and homo- or heterodimeric form); Zea mays [Kowalczyk 2003]
- monomer (1 * 654000, enzyme exists as both a monomeric and homo- or heterodimeric form, SDS-PAGE); Zea mays [Kowalczyk 2003]

Molecular weight:
- 100000 Da (MW below 100000, gel filtration); Zea mays [Michalczuk 1982]
- 59000 Da (gel filtration); Zea mays [Kesy 1990]
- 654000 Da (1 * 654000, enzyme exists as both a monomeric and homo- or heterodimeric form, SDS-PAGE); Zea mays [Kowalczyk 2003]

pH optimum:
- pI: 6.1; Zea mays [Kesy 1990]
- 6.9; Zea mays [Michalczuk 1982]
- 7.4; Oryza sativa Japonica Group [Ciarkowska 2018]

Temperature optimum:
- 25 °C (assay at); Zea mays [Kesy 1990]
- 37 °C (assay at); Zea mays [Michalczuk 1982, Michalczuk 1980]

pI:
- 5.5 (native enzyme, calculated from amino acid sequence); Oryza sativa Japonica Group [Ciarkowska 2018]
- 5.5 (recombinant enzyme from Saccharomyces cerevisiae, calculated from amino acid sequence); Oryza sativa Japonica Group [Ciarkowska 2018]
- 6 (recombinant enzyme from Escherichia coli, calculated from amino acid sequence); Oryza sativa Japonica Group [Ciarkowska 2018]

Stability:
- lyophilization, stable to; Zea mays [Kesy 1990]

Storage:
- -20°C, crude liquid endosperm, several years, no loss of activity; Zea mays [Kesy 1990]
- 4°C, more than 2 months; Zea mays [Kesy 1990]

Cloning:
- expressed in Saccharomyces cerevisiae strain InvSc1 and Escherichia coli strain BL21-CodonPlus(DE3)-RIL; Oryza sativa Japonica Group [Ciarkowska 2018]

Purification:
- ConA-agarose column chromatography; Oryza sativa Japonica Group [Ciarkowska 2018]
- partial; Zea mays [Michalczuk 1980]

Renaturation:
- recombinant enzyme from Escherichia coli, using 50 mM Tris-HCl buffer pH 8.5 containing 9.6 mM NaCl, 0.4 mM KCl, 2 mM MgCl2, 2 mM CaCl2, 0.5M arginin, 0.4 M sucrose, 0.75 mM guanidine hydrochloride, 1 mM GSH and 0.1 mM GSSH; Oryza sativa Japonica Group [Ciarkowska 2018]

Names used:
- 1-O-(indole-3-acetyl)-beta-D-glucose:myo-inositol indoleacetyl transferase; Zea mays [Kowalczyk 2003]
- 1-O-indole-3-acetyl-beta-D-glucose: myo-inositol acyltransferase; Oryza sativa Japonica Group [Ciarkowska 2018]
- IA-myo-inositol synthase; Zea mays [Kowalczyk 2003]
- IAA-At; Oryza sativa Japonica Group [Ciarkowska 2018]
- IAInos synthase; Oryza sativa Japonica Group [Ciarkowska 2018]
- Ialnos synthase; Zea mays [Kowalczyk 2003]

References:
[Michalczuk 1982] Michalczuk, L.; Bandurski, R.S. Enzymic synthesis of 1-O-indol-3-ylacetyl-beta-D-glucose and indol-3-ylacetyl-myo-inositol (1982), Biochem. J., 207, 273-281.
[Michalczuk 1980] Michalczuk, L.; Bandurski, R.S. UDP-glucose: indoleacetic acid glucosyl transferase and indoleacetyl-glucose: myo-inositol indoleacetyl transferase (1980), Biochem. Biophys. Res. Commun., 93, 588-592.
[Kesy 1990] Kesy, J.M.; Bandurski, R.S. Partial purification and characterization of indol-3-ylacetylglucoe:myo-inositol indol-3-ylacetyltransferase (indoleacetic acid-inositol synthase) (1990), Plant Physiol., 94, 1598-1604.
[Kowalczyk 2003] Kowalczyk, S.; Jakubowska, A.; Zielinska, E.; Bandurski, R.S. Bifunctional indole-3-acetyl transferase catalyses synthesis and hydrolysis of indole-3-acetyl-myo-inositol in immature endosperm of Zea mays (2003), Physiol. Plant., 119, 165-174.
[Ciarkowska 2018] Ciarkowska, A.; Ostrowski, M.; Jakubowska, A. A serine carboxypeptidase-like acyltransferase catalyzes synthesis of indole-3-acetic (IAA) ester conjugate in rice (Oryza sativa) (2018), Plant Physiol. Biochem., 125, 126-135 .